Enzyme: STE11
Species: Saccharomyces cerevisiae
Database: iPTMnet
Note: the organism is that of the substrates

Substrates (phosphorylation sites) (3):
- DIG1 (Dig1p): S272 (PhosphoGRID); S279 (PhosphoGRID); PMID 17330950, 18407956, 19779198, 19795423, 19823750, 20489023, 20702584, 21177495
- SPO12 (Spo12p): S84 (PhosphoGRID); T87 (PhosphoGRID); T88 (PhosphoGRID); PMID 21177495, 19779198
- STE7 (mitogen-activated protein kinase kinase STE7): T363 (PhosphoGRID); PMID 8131746, 8159759
